Candidate Homo sapiens genes, from OCR of the figure and alias matching: BCR, CD19, SON, BAD, RBL2, PTEN

Caption: Effect of differentially expressed miRNAs related to cisplatin resistance on PI3K-Akt signaling pathway. Kyoto Encyclopedia of Genes and Genomes (KEGG) analysis was used to identify nine differentially expressed miRNAs' putative targets (highlighted by different colors). The yellow color indicates the target genes that are targeted by one of the miRNAs, the orange color indicates the target genes that are targeted by more than one miRNA, and the green color indicates the rest of the pathway genes that are not targeted by the studied miRNAs
Paper: Exploring miRNA profile associated with cisplatin resistance in ovarian cancer cells. Yaman Alghamian, et al. Biochem Biophys Rep. 2025 Mar;41(NA). PMC11741906, F4
Pathway figure: Effect of differentially expressed miRNAs related to cisplatin resistance on PI3K-Akt signaling pathway
